isochorismate synthase (menaquinone-specific) (EC 5.4.4.2): catalytic mechanism

Isochorismate synthase (MenF) catalyses the conversion of chorismate to isochorismate, the first step in the biosynthesis of both the respiratory chain component menaquinone (MK, vitamin K2) and phylloquinone (vitamin K1). This entry represents the isoform in bacteria that is mainly channelled into menaquinone synthesis.
Reference protein: Isochorismate synthase MenF, menF (P38051) of Escherichia coli (strain K12)
Reaction: chorismate(2-) (CHEBI:29748) => isochorismate(2-) (CHEBI:29780)

Mechanism proposal 1 (rating 3 of 3): The catalytic base, Lys190, is position to activate water towards nucleophilic attack at the C6 position, initiating rearrangement of the ring conjugation, and eliminating water from the C4 position. It is inferred that the active site is regenerated by the transmission of a proton between the catalytic acid Glu240 and the catalytic base Lys190.
Step 1. The catalytic base, Lys190, is position to activate water towards nucleophilic attack at the C6 position, initiating rearrangement of the ring conjugation, and eliminating water from the C4 position.
Step 2. It is inferred that the active site is regenerated by the transmission of a proton between the catalytic acid Glu240 and the catalytic base Lys190.
Chemical components: isomerisation reaction (not covered by named reactions), overall product formed, native state of enzyme regenerated, inferred reaction step, proton relay, proton transfer, overall reactant used, rate-determining step
References: Lysine 190 Is the Catalytic Base in MenF, the Menaquinone-Specific Isochorismate Synthase fromEscherichia coli: Implications for an Enzyme Family† (PMID:17240978); Crystal Structure of Escherichia coli Enterobactin-specific Isochorismate Synthase (EntC) Bound to its Reaction Product Isochorismate: Implications for the Enzyme Mechanism and Differential Activity of Chorismate-utilizing Enzymes (PMID:20079748); Lysine221 is the general base residue of the isochorismate synthase from Pseudomonas aeruginosa (PchA) in a reaction that is diffusion limited. (PMID:23942051)

Catalytic residues:
- Glu240 (Glu240 in PDB 2eua chain A, CATH 3.60.120.10): activator, hydrogen bond acceptor, hydrogen bond donor, proton acceptor, proton donor
- Lys190 (Lys190 in PDB 2eua chain A, CATH 3.60.120.10): activator, hydrogen bond acceptor, hydrogen bond donor, proton acceptor, proton donor
- Glu284 (Glu284 in PDB 2eua chain A, CATH 3.60.120.10): attractive charge-charge interaction, electrostatic stabiliser, metal ligand
- Glu416 (Glu416 in PDB 2eua chain A, CATH 3.60.120.10): attractive charge-charge interaction, electrostatic stabiliser, metal ligand
- Lys420 (Lys420 in PDB 2eua chain A, CATH 3.60.120.10): attractive charge-charge interaction, electrostatic stabiliser
